Pathway figure: MEX3A suppresses proliferation and EMT via inhibiting Akt signaling pathway in cervical cancer
Paper: MEX3A suppresses proliferation and EMT via inhibiting Akt signaling pathway in cervical cancer. Yichi Xu, et al. Am J Cancer Res. 2021;11(4):1446-1462. PMC8085868, F7
Possible Homo sapiens genes, matched automatically to the figure's text: MEX3A, AKT1, AKT2, AKT3, CTNNB1, SNAI1

Caption: A schematic illustration shows how MEX3A suppresses cell viability, migration and invasion by targeting Akt signaling pathway in cervical cancer.
